Antibiotic biosynthesis in Streptomyces carzinostaticus

Class: Antibiotic biosynthesis

Member: Neocarzinostatin naphthoate synthase, gene ncsB, UniProt Q84HC6, EC 2.3.1.237
  5 malonyl-CoA + acetyl-CoA + 2 NADPH + 6 H(+) = 2-hydroxy-5-methyl-1-naphthoate + 5 CO2 + 2 NADP(+) + 6 CoA + 3 H2O [RHEA:42840] PMID:15147895
  Evidence for the pathway: curator inference (PMID:15797213)
Member: 2,7-dihydroxy-5-methyl-1-naphthoate 7-O-methyltransferase, gene ncsB1, UniProt Q84HC8, EC 2.1.1.303
  2,7-dihydroxy-5-methyl-1-naphthoate + S-adenosyl-L-methionine = 2-hydroxy-7-methoxy-5-methyl-1-naphthoate + S-adenosyl-L-homocysteine + H(+) [RHEA:41536] PMID:18387946
  Evidence for the pathway: curator inference (PMID:15797213)
Member: 2-hydroxy-7-methoxy-5-methyl-1-naphthoate--CoA ligase, gene ncsB2, UniProt Q84HC5, EC 6.2.1.43
  2-hydroxy-7-methoxy-5-methyl-1-naphthoate + ATP + CoA = 2-hydroxy-7-methoxy-5-methyl-1-naphthoyl-CoA + AMP + diphosphate [RHEA:41644] PMID:17539640
  Function: Catalyzes the activation of 2-hydroxy-7-methoxy-5-methyl-1-naphthoate in the biosynthesis of the naphthoate moiety of the neocarzinostatin chromophore. Also catalyzes the activation of other 1-naphthoic acid analogs such as 2-hydroxy-5-methyl-1-naphthoate or 2,7-dihydroxy-5-methyl-1-naphthoate in vitro.
  Evidence for the pathway: curator inference (PMID:15797213)
Member: 2-hydroxy-5-methyl-1-naphthoate 7-hydroxylase, gene ncsB3, UniProt Q84HB6, EC 1.14.15.31
  2-hydroxy-5-methyl-1-naphthoate + 2 reduced [2Fe-2S]-[ferredoxin] + O2 + 2 H(+) = 2,7-dihydroxy-5-methyl-1-naphthoate + 2 oxidized [2Fe-2S]-[ferredoxin] + H2O [RHEA:42828] PMID:20735485
  Cofactors: heme
  Function: Involved in the biosynthesis of the naphthoic acid (NA) moiety in the chromophore of the enedyine antitumor antibiotic neocarzinostatin (NCS). Catalyzes the hydroxylation at C-7 position of 2-hydroxy-5-methyl-1-naphthoate to yield 2,7-dihydroxy-5-methyl-1-naphthoate.
  Evidence for the pathway: curator inference (PMID:15797213)
